EC 3.2.1.17: lysozyme

Other names: muramidase
Class: Hydrolases (EC 3.-.-.-) > Glycosylases (EC 3.2.-.-) > Glycosidases, i.e. enzymes hydrolyzing O- and S-glycosyl compounds (EC 3.2.1.-)
Reaction catalysed:
- Hydrolysis of (1->4)-beta-linkages between N-acetylmuramic acid and N-acetyl-D-glucosamine residues in a peptidoglycan and between N-acetyl-D-glucosamine residues in chitodextrins
Comments:
- cf. EC 3.2.1.14.
Cofactors recorded on its proteins: Ca(2+) (5)
Pathways recorded on its proteins:
- Cell wall degradation; peptidoglycan degradation (1)

Swiss-Prot proteins (204 in 149 organisms):
- Aciduliprofundum boonei (strain DSM 19572 / T469): Aboo_1416 (B5ID12)
- Acyrthosiphon pisum secondary endosymbiont phage 1 (Bacteriophage APSE-1): 13 (Q9T1T5)
- Aix sponsa (Wood duck) (Anas sponsa): LYZ (Q7LZQ2)
- Allenopithecus nigroviridis (Allen's swamp monkey) (Cercopithecus nigroviridis): LYZ (P79687)
- Amyda cartilaginea (Asiatic softshell turtle): LYZ (P85345)
- Anas platyrhynchos (Mallard) (Anas boschas): P00705, P00706
- Anopheles gambiae (African malaria mosquito): AGAP007347 (Q17005)
- Anser anser anser (Western greylag goose): P00718
- Antheraea mylitta (Tasar silkworm): Q7SID7
- Asterias rubens (Common European starfish) (Asterias vulgaris): P37715
- Axis axis (Axis deer) (Chital): P12066
- Bacillus phage B103 (Bacteriophage B103): 15 (Q37896)
- Bacillus phage PZA (Bacteriophage PZA): 15 (P07540)
- Bacillus phage phi29 (Bacteriophage phi-29): 15 (P11187)
- Bacillus subtilis: lyzB (P10773)
- Bacillus subtilis (strain 168): cwlQ (O31608), cwlT (P96645)
- Bacteriophage PS119: 19 (O80292)
- Bacteriophage PS34: 19 (O80288)
- Bombyx mori (Silk moth): P48816
- Bos taurus (Bovine): LYZ1 (Q06285), LYZ2 (Q06283), LYZ3 (Q06284), LYS (P80189), Q27996, LYZ1 (P04421), Q6B410, Q6B411, LYZL1 (A0JNM6), SPACA5 (Q32PD6), LYZL6 (Q29RT1)
- Bufo gargarizans andrewsi (Andrew's toad) (Bufo andrewsi): P85045
- Caenorhabditis elegans: ilys-2 (O76358), ilys-3 (O76357), ilys-6 (O02119)
- Callipepla californica (California quail) (Lophortyx californica): LYZ (P00699)
- Callithrix jacchus (White-tufted-ear marmoset) (Simia Jacchus): LYZ (P79158)
- Camelus dromedarius (Dromedary) (Arabian camel): LYZ (P37712)
- Canis lupus familiaris (Dog) (Canis familiaris): P81708, P81709
- Capra hircus (Goat): P37713, P37714
- Carica papaya (Papaya): P81241
- Casuarius casuarius (Southern cassowary) (Struthio casuarius): Q7LZR3
- Catreus wallichii (Cheer pheasant) (Lophophorus wallichii): LYZ (Q7LZQ0)
- Cercocebus atys (Sooty mangabey) (Cercocebus torquatus atys): LYZ (P61630)
- Chalaropsis sp: P00721
- Chelonia mydas (Green sea-turtle) (Chelonia agassizi): LYZ (P84492)
- Chlorocebus aethiops (Green monkey) (Cercopithecus aethiops): LYZ (P61633)
- Chrysolophus amherstiae (Lady Amherst's pheasant) (Phasianus amherstiae): LYZ (P22910)
- Clostridium acetobutylicum (strain ATCC 824 / DSM 792 / JCM 1419 / IAM 19013 / LMG 5710 / NBRC 13948 / NRRL B-527 / VKM B-1787 / 2291 / W): lyc (P34020)
- Clostridium perfringens (strain 13 / Type A): lyc (P26836)
- Colinus virginianus (Northern bobwhite) (Tetrao virginianus): LYZ (P00700)
- Colobus angolensis (Angolan colobus): LYZ (P61631)
- Colobus guereza (Mantled guereza) (Eastern black-and-white colobus monkey): LYZ (P61632)
- Columba livia (Rock dove): LYZ (P00708)
- Coturnix japonica (Japanese quail) (Coturnix coturnix japonica): LYZ (P00701)
- Crassostrea virginica (Eastern oyster): lysoz1 (P83673), lysoz2 (Q1XG90), lysoz3 (B3A003)
- Crax fasciolata (Bare-faced curassow): LYZ (Q7LZQ3)
- Cygnus atratus (Black swan) (Anas atrata): P00717
- Cyprinus carpio (Common carp): Q8JFR1
- Dictyostelium discoideum (Social amoeba): cf50-1 (Q556R7), alyB (Q8T1G6), alyC (Q8T1G5), alyD-1 (Q556Y7), DDB_G0274181 (Q86KC1), DDB_G0276439 (Q8T2I5), DDB_G0293492 (Q54BQ8), DDB_G0293566 (Q54BL8), DDB_G0274831 (Q556F2), DDB_G0274291 (Q86AA1)
- Dromaius novaehollandiae (Emu): G3XDD8, G3XDT7
- Drosophila melanogaster (Fruit fly): LysB (Q08694), LysD (P83972), LysE (P37159), LysP (P29615), LysS (P37160), LysX (P37161)
- Entamoeba histolytica (strain ATCC 30459 / HM-1:IMSS / ABRM): LYS1 (Q27650)
- Enterobacteria phage H19B (Bacteriophage H19B): R (Q9ZXB7)
- Enterobacteria phage P21 (Bacteriophage 21) (Bacteriophage P21): R (P27359)
- Enterobacteria phage PA-2 (Bacteriophage PA-2): 15 (P10439)
- Enterobacteria phage PRD1 (Bacteriophage PRD1): XV (P13559)
- Enterobacteria phage T4 (Bacteriophage T4): E (P00720), 5 (P16009)
- Enterobacteria phage VT2-Sa (Bacteriophage VT2-Sa): R (P68921)
- Enterococcus hirae (strain ATCC 9790 / DSM 20160 / JCM 8729 / LMG 6399 / NBRC 3181 / NCIMB 6459 / NCDO 1258 / NCTC 12367 / WDCM 00089 / R): EHR_05900 (P39046)
- Epinephelus coioides (Orange-spotted grouper) (Epinephelus nebulosus): Q90X99
- Equus asinus (Donkey) (Equus africanus asinus): LYZ (P11375)
- Equus caballus (Horse): LYZ (P11376), P81710
- Erythrocebus patas (Red guenon) (Cercopithecus patas): LYZ (P61634)
- Escherichia coli (strain K12): chiA (P13656), rrrD (P78285), rrrQ (P76159)
- Escherichia phage 933W (Bacteriophage 933W): R (P68920)
- Escherichia phage Mu (Bacteriophage Mu): lys (Q9T1X2)
- Escherichia phage N15 (Bacteriophage N15): 54 (O64362)
- Escherichia phage P1 (Bacteriophage P1): 17 (Q37875)
- Escherichia phage T1 (Bacteriophage T1): 12 (Q6XQ98)
- Estigmene acrea (Salt marsh moth) (Phalaena acrea): P82175
- Felis catus (Cat) (Felis silvestris catus): LYZ (P37155)
- Galleria mellonella (Greater wax moth): P82174
- Gallus gallus (Chicken): P27042, LYZ (P00698)
- Gorilla gorilla gorilla (Western lowland gorilla): LYZ (P79179)
- Haemophilus phage HP1 (strain HP1c1) (Bacteriophage HP1): lys (P51728)
- Halichoerus grypus (Gray seal) (Phoca grypus): LYZ (Q659U5)
- Hevea brasiliensis (Para rubber tree) (Siphonia brasiliensis): P23472
- Homo sapiens (Human): LYZ (P61626), LYZL1 (Q6UWQ5), LYZL2 (Q7Z4W2), SPACA5 (Q96QH8), LYZL6 (O75951)
- Hyalophora cecropia (Cecropia moth) (Samia cecropia): P05105
- Hylobates lar (Lar gibbon) (White-handed gibbon): LYZ (P79180)
- Hyphantria cunea (Fall webworm moth) (Phalaena cunea): P50717
- Lactococcus lactis subsp. cremoris (Streptococcus cremoris): acmA (P0C2T5)
- Lactococcus lactis subsp. cremoris (strain MG1363): acmA (A2RHZ5)
- Lactococcus lactis subsp. lactis (strain IL1403) (Streptococcus lactis): acmA (Q9CIT4)
- Lactococcus phage c2: L3 (P62692)
- Lactococcus phage mv1 (Lactococcus delbrueckii bacteriophage mv1): lysA (P33486)
- Lactococcus phage phivML3 (Lactococcus bacteriophage phi-vML3): L3 (P62693)
- Leptonychotes weddellii (Weddell seal) (Otaria weddellii): LYZ (Q659U0)
- Lophophorus impejanus (Himalayan monal pheasant) (Phasianus impejanus): LYZ (Q7LZP9)
- Lophura leucomelanos (Kalij pheasant): LYZ (P24364)
- Lucilia sericata (Green bottle fly) (Phaenicia sericata): D9J143, C0HLB7
- Lysobacter sp. (strain XL1): P85152
- Macaca mulatta (Rhesus macaque): LYZ (P30201)
- Magallana gigas (Pacific oyster) (Crassostrea gigas): lysoz (Q6L6Q6)
- Meleagris gallopavo (Wild turkey): LYZ (P00703)
- Meretrix lusoria (Hard clam) (Common Orient clam): P86383
- Miopithecus talapoin (Angolan talapoin) (Cercopithecus talapoin): LYZ (P79806)
- Mus musculus (Mouse): Lyz1 (P17897), Lyz2 (P08905), Lyzl1 (Q9CPX3), Spaca5 (A2AE20), Lyzl6 (Q9DA11)
- Musca domestica (House fly): Q7YT16
- Mycobacterium tuberculosis (strain ATCC 25618 / H37Rv): Rv2525c (I6XEI5)
- Nasalis larvatus (Proboscis monkey): LYZ (P79811)
- Numida meleagris (Helmeted guineafowl) (Phasianus meleagris): LYZ (P00704)
- Oncorhynchus mykiss (Rainbow trout) (Salmo gairdneri): P11941
- Opisthocomus hoazin (Hoatzin) (Phasianus hoazin): LYZ (Q91159)
- Ortalis vetula (Plain chachalaca) (Penelope vetula): LYZ (P00707)
- Oryctolagus cuniculus (Rabbit): LYZ (P16973)
- Ostrea edulis (Native oyster) (European flat oyster): lysoz (Q6L6Q5)
- Ovis aries (Sheep): P17607, Q9TUN1, P80190
- Pan paniscus (Pygmy chimpanzee) (Bonobo): LYZ (P61627)
- Pan troglodytes (Chimpanzee): LYZ (P61628)
- Papio anubis (Olive baboon): LYZ (P61629)
- Paralichthys olivaceus (Bastard halibut) (Hippoglossus olivaceus): Q90VZ3, Q9DD65
- Parthenocissus quinquefolia (Virginia creeper) (Hedera quinquefolia): P23473
- Pavo cristatus (Indian peafowl) (Blue peafowl): LYZ (P19849)
- Pelodiscus sinensis (Chinese softshell turtle) (Trionyx sinensis): LYZ (Q7LZQ1)
- Penaeus merguiensis (Banana prawn) (Fenneropenaeus merguiensis): C1IIX1
- Phasianus colchicus colchicus (Black-necked pheasant): LYZ (P00702)
- Phasianus versicolor (Green pheasant): LYZ (P49663)
- Phoca vitulina (Harbor seal): LYZ (Q659U1)
- Pongo pygmaeus (Bornean orangutan): LYZ (P79239)
- Pseudocheirus peregrinus (Common ring-tailed possum): LYZ (P21776)
- Pseudomonas aeruginosa (strain ATCC 15692 / DSM 22644 / CIP 104116 / JCM 14847 / LMG 12228 / 1C / PRS 101 / PAO1): tse3 (Q9HYC5)
- Pseudomonas phage phiKMV: 45 (Q7Y2C0), gp36 (Q7Y2C9)
- Pygathrix nemaeus (Red-shanked douc langur) (Simia nemaeus): LYZ (P79847)
- Rattus norvegicus (Rat): Lyz1 (P00697), Lyz2 (Q05820)
- Ruditapes philippinarum (Japanese carpet shell) (Venerupis philippinarum): Q8IU26
- Saguinus oedipus (Cotton-top tamarin) (Oedipomidas oedipus): LYZ (P79268)
- Saimiri sciureus (Common squirrel monkey): LYZ (P79294)
- Salmonella phage P22 (Bacteriophage P22): 19 (P09963)
- Scophthalmus maximus (Turbot) (Psetta maxima): lys (Q9PU28)
- Semnopithecus entellus (Northern plains gray langur) (Presbytis entellus): LYZ (P67977)
- Streptococcus phage B30 (Streptococcus agalactiae bacteriophage B30): Q8HA43
- Streptococcus phage Cp-1 (Bacteriophage Cp-1): CPL1 (P15057)
- Streptococcus phage Cp-7 (Bacteriophage Cp-7): CPL7 (P19385)
- Streptococcus phage Cp-9 (Bacteriophage Cp-9): CPL9 (P19386)
- Streptomyces globisporus: acm (P25310)
- Struthio camelus (Common ostrich): P00719
- Sus scrofa (Pig): P12067, P12068, P12069
- Syrmaticus reevesii (Reeves's pheasant) (Phasianus reevesii): LYZ (P24533)
- Syrmaticus soemmerringii (Copper pheasant) (Phasianus soemmerringii): LYZ (P81711)
- Tachyglossus aculeatus aculeatus (Southeast Australian short-beaked echidna): P37156
- Takifugu rubripes (Japanese pufferfish) (Fugu rubripes): P61133, P61944
- Tityus stigmurus (Brazilian scorpion): P0C8X2
- Trachypithecus francoisi (Francois' leaf monkey) (Presbytis francoisi): LYZ (P67980)
- Trachypithecus obscurus (Dusky leaf-monkey) (Presbytis obscura): LYZ (P67979)
- Trachypithecus vetulus (Purple-faced langur) (Semnopithecus vetulus): LYZ (P67978)
- Tragopan satyra (Satyr tragopan) (Meleagris satyra): LYZ (Q7LZI3)
- Tragopan temminckii (Temminck's tragopan) (Satyra temminckii): LYZ (Q7LZT2)
- Trichophyton mentagrophytes (strain ATCC MYA-4681 / CBS 112371) (Arthroderma benhamiae): ARB_05911 (D4ANU4)
- Trichoplusia ni (Cabbage looper): P50718
- Trichosurus vulpecula (Brush-tailed possum): LYZ (P51782)
